MNXR197142: 4-methyl-5-nitrocatechol 5-monooxygenase

Reaction: nitrite + 2-hydroxy-5-methylquinone + NAD(P) + H2O = NAD(P)H + 4-methyl-5-nitrocatechol + O2
Not balanced or not checked.
Compounds:
- nitrite (MNXM107; chebi:16301), NO2, charge -1, SMILES O=N[O-]
- 2-hydroxy-5-methylquinone (MNXM1370744; chebi:88190), C7H5O3, charge -1, SMILES CC1=CC(=O)C([O-])=CC1=O
- NAD(P) (MNXM137; metacycM:NAD-P-OR-NOP), C21H25N7O14P2*, charge -1, SMILES [*]O[C@@H]1[C@H](O)[C@@H](COP(=O)([O-])OP(=O)([O-])OC[C@H]2O[C@@H]([N+]3=CC=CC(C(N)=O)=C3)[C@H](O)[C@@H]2O)O[C@H]1N1C=NC2=C(N)N=CN=C21
- H2O (WATER; mnx:WATER), H2O, charge 0, SMILES [H]O[H]
- NAD(P)H (MNXM162231; metacycM:NADH-P-OR-NOP), C21H26N7O14P2*, charge -2, SMILES [*]O[C@@H]1[C@H](O)[C@@H](COP(=O)([O-])OP(=O)([O-])OC[C@H]2O[C@@H](N3C=CCC(C(N)=O)=C3)[C@H](O)[C@@H]2O)O[C@H]1N1C=NC2=C1N=CN=C2N
- 4-methyl-5-nitrocatechol (MNXM6897; chebi:81666), C7H7NO4, charge 0, SMILES CC1=C([N+](=O)[O-])C=C(O)C(O)=C1
- O2 (MNXM735438; chebi:15379), O2, charge 0, SMILES O=O
EC numbers: 1.14.13.210 (4-methyl-5-nitrocatechol 5-monooxygenase)

The same reaction in each source database:
- MetaCyc RXN-8821: 4-methyl-5-nitrocatechol + dioxygen + NAD(P)H => H+ + 2-hydroxy-5-methylquinone + NAD(P)+ + nitrite + H2O
